G00013 (cpd29770) in ModelSEED biochemistry

Formed in:
- UDP-N-acetylglucosamine + G00012 <=> UDP + G00013 (rxn31291, EC 2.4.1.101)
Consumed in:
- 2 H2O + G00013 <=> 2 D-Mannose + G00014 (rxn31292, EC 3.2.1.114)